One subsystem of iECO26_1355, a genome-scale metabolic model of Escherichia coli O26:H11 str. 11368: 15 reactions and 16 genes.

1. Phenylacetyl CoA thioesterase, EC 3.1.2.23, 3.1.2.20
   3 Hydroxyphenylacetyl CoA + H2O -> 3 Hydroxyphenylacetic acid + CoA  (cytosol)
   Genes: paaI

2. HPA monooxygenase, EC 1.14.14.9, 1.14.13.3
   3 Hydroxyphenylacetic acid + H+ + NADH + O2 -> 3-4-Dihydroxyphenylacetate + H2O + NAD+  (cytosol)
   Genes: hpaC and hpaB

3. Phenylacetyl CoA oxygenase/reductase
   Hydrogen + O2 + Phenylacetyl-CoA -> 2 3 Dihydroxy 2 3 dihydrophenylacetyl CoA  (cytosol)
   Genes: (paaA and paaB and paaC and paaD and paaE) or (paaA and paaB and paaC and paaD)

4. Phenylacetic acid transport via outer membrane porin
   Phenylacetic acid [extracellular space] <-> Phenylacetic acid [periplasm]
   Genes: phoE or ompF or ompN or ompC

5. 3 Nitrotyramine oxygen oxidoreductase deaminating  flavin containing   periplasm
   3 Nitrotyramine + H2O + O2 -> 4 Hydroxy 3 Nitro Phenylacetaldehyde + Hydrogen peroxide + Ammonium  (periplasm)
   Genes: tynA

6. OPET decarboxylase
   5-Carboxy-2-oxohept-3-enedioate -> 2-Hydroxyhepta-2-4-dienedioate + CO2  (cytosol)
   Genes: hpcE

7. Phenylacetyl CoA thioesterase
   3 4 Dihydroxyphenylacetyl CoA + H2O -> 3,4-Dihydroxyphenylacetaldehyde + CoA  (cytosol)
   Genes: paaI

8. Aldehyde dehydrogenase  3 4 dihydroxyphenylacetaldehyde  NAD, EC 1.2.1.5, 1.2.1.29, 1.2.1.3
   3,4-Dihydroxyphenylacetaldehyde + H2O + NAD+ -> 3-4-Dihydroxyphenylacetate + 2 H+ + NADH  (cytosol)
   Genes: feaB

9. Aldehyde dehydrogenase  4 hydroxyphenylacetaldehyde  NAD, EC 1.2.1.53
   4-Hydroxyphenylacetaldehyde + H2O + NAD+ -> 4-Hydroxyphenylacetate + 2 H+ + NADH  (cytosol)
   Genes: feaB

10. HPA permease
   3 Hydroxyphenylacetic acid [periplasm] + H+ [periplasm] -> 3 Hydroxyphenylacetic acid [cytosol] + H+ [cytosol]
   Genes: hpaX

11. Phenylacetyl CoA thioesterase
   3 5 Dihydroxyphenylacetyl CoA + H2O -> 3 5 Dihydroxyphenylacetic acid + CoA  (cytosol)
   Genes: paaI

12. Phenylacetyl CoA thioesterase, EC 3.1.2.23, 3.1.2.-, 3.1.2.20
   H2O + Phenylacetyl-CoA -> CoA + Phenylacetic acid  (cytosol)
   Genes: paaI

13. Aldehyde dehydrogenase  4 hydroxy 3 nitrophenylacetaldehyde  NAD
   4 Hydroxy 3 Nitro Phenylacetaldehyde + H2O + NAD+ -> 4 Hydroxy 3 Nitro Phenylacetic acid + 2 H+ + NADH  (cytosol)
   Genes: feaB

14. Phenylacetyl CoA thioesterase, EC 3.1.2.20
   H2O + 4 Hydroxyphenylacetyl CoA -> 4-Hydroxyphenylacetate + CoA  (cytosol)
   Genes: paaI

15. Phenylacetyl CoA thioesterase
   2 Hydroxyphenylacetyl CoA + H2O -> 2-Hydroxyphenylacetate + CoA  (cytosol)
   Genes: paaI

Subsystem: Aromatic Acid Breakdown